Category: prostanoid proataglandin thromboxane prostacycline 7tm a
Organism: Homo sapiens
Source: HPMR, functional category of intercellular communication
Parent category: receptor

Members (9):
GPR63, PTGDR, PTGER1, PTGER2, PTGER3, PTGER4, PTGFR, PTGIR, TBXA2R